Text mining of the figure suggests these Homo sapiens genes: EGR1, STAT1, DUSP4, CD69

Caption: Age‐associated defects interfering with function and survival of activated T cells. T cells that have differentiated into effector/memory precursor cells gain responsiveness to type I interferon (IFN) that is required for the sustained expression of interleukin (IL)‐2 and CD69 that retains activated T cells in lymph nodes. With age, this pathway loses efficacy due to increased recruitment of Src homology region 2 domain‐containing phosphatase‐1 (SHP1). Also with increasing age, activated T cells preferentially differentiate into CD39‐expressing short‐lived effector cells. CD39 expression is associated with a decrease in cytoplasmic adenosine triphosphatase (ATP) and increased adenosine monophosphate kinase (AMPK) activation and the expression of nuclear dual specificity phosphatase (DUSP4) that terminates Jun kinase (JNK) and extracellular signal‐regulated kinase (ERK) signalling and interferes with T helper function and proliferation.
Paper: The life cycle of a T cell after vaccination – where does immune ageing strike?. C. Kim, et al. Clin Exp Immunol. 2017 Jan;187(1):71-81. PMC5167048, Figure 3
Pathway figure: Age‐associated defects interfering with function and survival of activated T cells
